Caption: Schematic representation of PC cycle and routes of PCho accumulation. (A) Kennedy’s pathway: Cho, choline; Chok, choline kinase; PCho, phosphocholine; CCT, cytidylyltransferase; CDP-Cho, cytidine diphosphate-choline; PCT, phosphocholine phosphotransferase; DAG, diacylglycerol; PC: phosphatidylcholine. Catabolic pathways: PLC, PC-specific phospholipase C; PLD, PC-specific phospholipase D; PLA, PC-specific phospholipases A2 and A1; PD, phosphodiesterase; GPC, glycerophosphocholine; PA, phosphatidate. (B) In the progression from non-tumoral ovarian surface epithelial cells (OSE) or immortalized cell variants (IOSE with an increased replicative potential and IOSE-HTERT with unlimited replicative potential) to EOC cells, there is an evident accumulation of PCho (red arrows) and a decrease of GPC (green arrows).
Paper: Choline Metabolism Alteration: A Focus on Ovarian Cancer. Marina Bagnoli, et al. Front Oncol. 2016;6:153. PMC4916225, Figure 1
Pathway figure: PC cycle and routes of PCho accumulation
